Pathway: UMP biosynthesis via salvage pathway
Organism: Burkholderia pseudomallei (strain 1710b)

Class: Pyrimidine metabolism

Sub-pathway: UMP from uracil
Step 1 of 1: Uracil phosphoribosyltransferase, gene upp (BURPS1710b_1387), UniProt Q3JUF6, EC 2.4.2.9
  UMP + diphosphate = 5-phospho-alpha-D-ribose 1-diphosphate + uracil [RHEA:13017]
  Cofactors: Mg(2+)
  Regulation: Allosterically activated by GTP.
  Function: Catalyzes the conversion of uracil and 5-phospho-alpha-D-ribose 1-diphosphate (PRPP) to UMP and diphosphate.
  Evidence for the pathway: by sequence model
